Regulon: SMK_box_riboswitch regulon
Species: Pediococcus pentosaceus ATCC 25745
Database: RegPrecise 3
Biological process: Methionine metabolism
Effector: S-adenosylmethionine
Regulator family: RF01767
Regulog: SMK_box_riboswitch - Lactobacillaceae
Regulator type: RNA regulatory element
Size: 1 genes in 1 operons
Method: comparative genomics reconstruction; positions are relative to the first gene's start codon

Regulated operons:
Operon metK
  Element: TAAGTTACTAGTGTT... at -77 (score 51.1)
  metK (PEPE_0641): S-adenosylmethionine synthetase (EC 2.5.1.6)
